MNXR164209: reaction in the MetaNetX namespace

Reaction: 4 a reduced ferredoxin [iron-sulfur] cluster (MNXM169) + 3 H(+) (MNXM1) + O2 (MNXM735438) + 2 3,5-dibromobenzene-1,2-diol (MNXM746116) = 4 an oxidized ferredoxin [iron-sulfur] cluster (MNXM178) + bromide (MNXM740736) + 5-bromo-3-(2,4-dibromo-6-hydroxyphenoxy)benzene-1,2-diol (MNXM818701) + 2 H2O (WATER)
Mass and charge balanced.
EC numbers: 1.14.19.M18

The same reaction in each source database:
- MetaCyc RXN-19116: 2 3,5-dibromocatechol + dioxygen + 4 a reduced ferredoxin [iron-sulfur] cluster + 3 H+ => 5-bromo-3-(2,4-dibromo-6-hydroxyphenoxy)benzene-1,2-diol + 2 H2O + 4 an oxidized ferredoxin [iron-sulfur] cluster + bromide
